# inactive dipeptidyl peptidase 10
KEGG ortholog K23014
Symbol: DPP10

## Functional classification
- KEGG Orthology (KO) > Not Included in Pathway or Brite > Unclassified: signaling and cellular processes > Transport

## Genes in model organisms
- Homo sapiens (human): DPP10
- Mus musculus (house mouse): Dpp10
- Drosophila melanogaster (fruit fly): Dpp10, CG17684, CG45002
- Rattus norvegicus (rat): Dpp10
- Danio rerio (zebrafish): 101886435, dpp10

## Cross-references
- GO: 0015459
- TC: 8.A.51.1.2

## References
- Qi SY et al. Cloning and characterization of dipeptidyl peptidase 10, a new member of an emerging subgroup of serine proteases. Biochem J 373:179-89 (2003) doi:10.1042/BJ20021914
